Relations of Homo sapiens MUC16 in Comparative Toxicogenomics Database, through Pathway Commons
Gene-to-gene relations here were derived automatically, often by joining two papers through a shared chemical. They need not mean that one gene acts on the other.

MUC16 has its expression controlled by CGB3 [PMID 19955106]; CGB5 [PMID 19955106]; CGB8 [PMID 19955106]; TGFB1 [PMID 30165855].
MUC16 has its state changed by CXCL8 [PMID 25435355, 28238931]; HSPA1A [PMID 25435355, 31730894].
MUC16 is affected by 17beta-estradiol [PMID 30165855]; 2,2',4,4'-Tetrabromodiphenyl ether [PMID 31675489]; 2,4,6-tribromophenol [PMID 31675489]; 2,4-dibromophenyl 2,4,6-tribromophenyl ether [PMID 31675489]; 3,4-dichloroaniline [PMID 24172598]; CGP 52608 [PMID 28238834]; FR900359 [PMID 37730182]; N(alpha)-methyl-L-tryptophan [PMID 31054353]; Resveratrol [PMID 23557933]; aflatoxin B1 [PMID 27153756]; all-trans-retinoic acid [PMID 16249480]; benzo[a]pyrene [PMID 25435355, 27901495]; bis(2-ethylhexyl) phthalate [PMID 31163220]; bisphenol A [PMID 22576693, 31601247]; boric acids [PMID 21060261]; buserelin [PMID 19955106]; caffeine [PMID 35688186]; cisplatin [PMID 8751544]; decabromodiphenyl ether [PMID 31675489]; diuron [PMID 24172598]; fulvestrant [PMID 31601247]; ozone [PMID 23665308]; paclitaxel [PMID 8751544, 11706781]; prednisolone [PMID 12169874]; sodium arsenite [PMID 34032870].
MUC16 is affected by valproic acid [PMID 23527032].
MUC16 is in a complex with RORA.